dexfadrostat
Type: synthetic organic

Targets:
1. CYP11B1 [CYP11B1] (inhibitor, inhibition; pIC50 7.1; human; PMID 37827219)
2. CYP11B2 [CYP11B2] (inhibitor, inhibition; pIC50 8.0; human; PMID 37827219)